MNXR174729: monosaccharide-transporting ATPase

Reaction: L-galactose [side 1] + H(+) [side 1] + ADP [side 1] + phosphate [side 1] = L-galactose [side 2] + ATP [side 1] + H2O [side 1]
Mass and charge balanced. Transport between compartments.
EC numbers: 3.6.3.17 (Transferred entry: 7.5.2.8)

The same reaction in each source database:
- ModelSEED rxn18407 (monosaccharide-transporting ATPase; 3.6.3.17-RXN.ce.metaexp.CPD-13428_CPD-13428; ATP phosphohydrolase (monosaccharide-importing)): H2O [inside] + ATP [inside] + L-Galactose [outside] = ADP [inside] + Phosphate [inside] + H+ [inside] + L-Galactose [inside]
